Data on one enzyme class from the literature (BRENDA) (part 8 of 9)
Natural substrates and products in Fusarium oxysporum: 3-hydroxy-3-methylglutaryl-CoA + NADPH -> (R)-mevalonate + CoA + NADP+ [Madhosingh 1977, Madhosingh 1978]
Cofactors in Fusarium oxysporum: NADPH [Madhosingh 1977, Madhosingh 1978]; NADH [Madhosingh 1978]
KM in Fusarium oxysporum: 0.021 mM for 3-hydroxy-3-methylglutaryl-CoA [Madhosingh 1978]
Specific activity in Fusarium oxysporum: 0.145 µmol/min/mg [Madhosingh 1977, Madhosingh 1978]
Localisation in Fusarium oxysporum: cytosol [Madhosingh 1978]
Subunits in Fusarium oxysporum: monomer (1 * 11000, SDS-PAGE) [Madhosingh 1977, Madhosingh 1978]
Molecular weight in Fusarium oxysporum: 11000 Da (gel filtration) [Madhosingh 1977]; 11000 Da [Madhosingh 1978]
pH optimum in Fusarium oxysporum: 7.4 [Madhosingh 1978]
pH range in Fusarium oxysporum: 6-9 [Madhosingh 1978]
Temperature optimum in Fusarium oxysporum: 37 °C [Madhosingh 1978]
Temperature range in Fusarium oxysporum: 15-50 °C [Madhosingh 1978]
Storage in Fusarium oxysporum: 0°C, 24 h, 25% loss of activity [Madhosingh 1978]
Natural substrates and products in Centella asiatica: (R)-mevalonate + CoA + 2 NADP+ <=> (S)-3-hydroxy-3-methylglutaryl-CoA + 2 NADPH + 2 H+ [Kalita 2015]
Function in Centella asiatica: structure-function analysis of HMGR, homology modelling using human HMGR, PDB ID 1DQ8A, as template, overview [Kalita 2015]; physiological function (the enzyme plays an important role in catalyzing the first committed step of isoprenoid biosynthesis in the mevalonic acid pathway catalyzing the conversion of HMG-CoA to mevalonic acid in plants) [Kalita 2015]
Source tissue in Centella asiatica: leaf [Kalita 2015]; the enzyme shows a strong expression in nodes followed by leaves and stem. Roots record the lowest expression level among all the tissues tested [Kalita 2015]; node [Kalita 2015]; root [Kalita 2015]; stem [Kalita 2015]
Subunits in Centella asiatica: x * 58000, about, sequence calculation [Kalita 2015]
Molecular weight in Centella asiatica: 58000 Da (x * 58000, about, sequence calculation) [Kalita 2015]
pI in Centella asiatica: 8.65 (sequence calculation) [Kalita 2015]
Cloning in Centella asiatica: gene HMGR, DNA and amino acid sequence determination and analysis, sequence comparisons and phylogenetic analysis, subcloning in Escherichia coli strain DH5alpha [Kalita 2015]
Natural substrates and products in Populus trichocarpa: (S)-3-hydroxy-3-methylglutaryl-CoA + 2 NADPH + 2 H+ -> (R)-mevalonate + CoA + 2 NADP+ [Wei 2019]
Function in Populus trichocarpa: metabolism (enzyme overexpression significantly increases abscisic acid, gibberellic acid, carotene, and lycopene content, indicating that the enzyme participates in the regulation of terpenoid compound synthesis) [Wei 2019]
Expression in Populus trichocarpa: up-regulated (enzyme expression is increased 6 h after treatment with 0.2 mM abscisic acid, 6 h after treatment with 200 mM NaCl, 3 days after treatment with 10% (w/v) PEG 6000, 1 h after treatment with 2 mM H2O2, and 7 days after cold treatment at 4°C) [Wei 2019]
Source tissue in Populus trichocarpa: leaf (highest expression in young leaves) [Wei 2019]; petiole (lowest expression) [Wei 2019]; root [Wei 2019]; stem [Wei 2019]
Subunits in Populus trichocarpa: x * 50000, truncated recombinant enzyme, SDS-PAGE [Wei 2019]; x * 61640, calculated from amino acid sequence [Wei 2019]
pI in Populus trichocarpa: 6.6 (calculated from amino acid sequence) [Wei 2019]
Cloning in Populus trichocarpa: a truncated protein is expressed in Escherichia coli BL21(DE3) cells [Wei 2019]
Purification in Populus trichocarpa: Ni-NTA column chromatography [Wei 2019]
Reaction and mechanism in Pseudomonas mevalonii: (R)-mevalonate + CoA + 2 NADP+ = (S)-3-hydroxy-3-methylglutaryl-CoA + 2 NADPH + 2 H+ (via mevaldehyde as an intermediate product, enzyme contains a catalytic His381, Lys267 is also involved in catalysis, active site structure) [Tabernero 2003]
Natural substrates and products in Pseudomonas mevalonii: 3-hydroxy-3-methylglutaryl-CoA + NADPH -> (R)-mevalonate + CoA + NADP+ [Friesen 1997]
Substrates and products in Pseudomonas mevalonii: (S)-3-hydroxy-3-methylglutaryl-CoA + 2 NADPH + 2 H+ <=> (R)-mevalonate + CoA + 2 NADP+ (overall reaction) [Tabernero 2003]; (S)-3-hydroxy-3-methylglutaryl-CoA + NADPH + H+ <=> mevaldyl-CoA + NADP+ (first step reaction) [Tabernero 2003]; mevaldehyde + NADPH + H+ <=> (R)-mevalonate + NADP+ (third step reaction) [Tabernero 2003]; mevaldyl-CoA + H2O <=> mevaldehyde + NADP+ (second step reaction) [Tabernero 2003]
Cofactors in Pseudomonas mevalonii: NADPH [Friesen 1997]
Inhibitors (-) in Pseudomonas mevalonii: lovastatin (slightly inhibitory statin for class II enzyme, binding structure at the active site involves the residues Lys267, Asn271, Glu83, Arg261, and 2 water molecules, substrate mimicking binding mode) [Tabernero 2003]
Variants in Pseudomonas mevalonii: R387S (regulation of activity by phosphorylation) [Friesen 1997]
Crystal structure in Pseudomonas mevalonii: enzyme in complex with inhibitor lovastatin, from 1.2 M ammonium sulfate, at 20°C, a few days, larger crystals by microseeding, complexing with the inhibitor by soaking in a KOH solution, pH 9.0, containing 2 mM lovastatin, X-ray diffraction structure determination and analysis at 2.6 A resolution [Tabernero 2003]
Cloning in Pseudomonas mevalonii: expression in Escherichia coli [Friesen 1997]
Natural substrates and products in Fritillaria cirrhosa: (S)-3-hydroxy-3-methylglutaryl-CoA + 2 NADPH + 2 H+ -> (R)-mevalonate + CoA + 2 NADP+ [Zhao 2018]
Cofactors in Fritillaria cirrhosa: NADPH [Zhao 2018]
Source tissue in Fritillaria cirrhosa: bulb (highest expression in mature bulbs) [Zhao 2018]; leaf (lowest expression) [Zhao 2018]; root [Zhao 2018]; stem [Zhao 2018]
Subunits in Fritillaria cirrhosa: x * 59200, calculated from amino acid sequence [Zhao 2018]; x * 75000, GST-tagged recombinant enzyme, SDS-PAGE [Zhao 2018]
pI in Fritillaria cirrhosa: 7.5 (calculated from amino acid sequence) [Zhao 2018]
Cloning in Fritillaria cirrhosa: a truncated version of the protein lacking the N-terminal 249-bp GC rich area is expressed in Escherichia coli BL21(DE3) cells [Zhao 2018]
Natural substrates and products in Streptomyces sp.: 3-hydroxy-3-methylglutaryl-CoA + NADPH -> (R)-mevalonate + CoA + NADP+ [Takahashi 1999]
Cofactors in Streptomyces sp.: NADPH [Takahashi 1999]
KM in Streptomyces sp.: 0.008 mM for 3-hydroxy-3-methylglutaryl-CoA [Takahashi 1999]; 0.062 mM for NADPH [Takahashi 1999]
Specific activity in Streptomyces sp.: 1.6 µmol/min/mg [Takahashi 1999]
Subunits in Streptomyces sp.: dimer (alpha2, 2 * 41000, SDS-PAGE) [Takahashi 1999]
Molecular weight in Streptomyces sp.: 41000 Da (alpha2, 2 * 41000, SDS-PAGE) [Takahashi 1999]; 100000 Da (gel filtration) [Takahashi 1999]
pH optimum in Streptomyces sp.: 7.2 [Takahashi 1999]
Temperature optimum in Streptomyces sp.: 35-60 °C [Takahashi 1999]
Temperature range in Streptomyces sp.: 15-60 °C [Takahashi 1999]
Cloning in Streptomyces sp.: overexpression in Escherichia coli [Takahashi 1999]
Substrates and products in Mesocricetus auratus: rate-limiting enzyme in the biosynthesis of cholesterol in mammals [Sung 2004]
Inhibitors (-) in Mesocricetus auratus: daidzein (isoflavone, isolated and purified from korean soybean paste, structural analysis) [Sung 2004]; genistein (isoflavone, isolated and purified from korean soybean paste, structural analysis) [Sung 2004]; glycitein (isoflavone, isolated and purified from korean soybean paste, structural analysis) [Sung 2004]; (5S)-5-hydroxy-4-{2-[(1S,2R,4aR)-1,2,4a,5-tetramethyl-1,2,3,4,4a,7,8,8a-octahydronaphthalen-1-yl]ethyl}furan-2(5H)-one (22.65% inhibition of HMG-CoA reductase at 0.001 mM concentration and maximum inhibition of 78.03% at 0.1 mM, the HMG-CoA reductase inhibitor, a clerodane diterpene from ethanolic extract of Polyalthia longifolia var. pendula, is a potential lipid lowering agent, molecular docking analysis, overview) [Sashidhara 2011]; lovastatin (the representative of the statin class of drugs that in their active hydrolysed form are specific inhibitors of the enzyme) [Sashidhara 2011]
Natural substrates and products in Schistosoma mansoni: 3-hydroxy-3-methylglutaryl-CoA + NADPH -> (R)-mevalonate + CoA + NADP+ [Chen 1991]
Cofactors in Schistosoma mansoni: NADPH [Chen 1991]
Inhibitors (-) in Schistosoma mansoni: lovastatin [Chen 1991]
KM in Schistosoma mansoni: 0.003 mM for 3-hydroxy-3-methylglutaryl-CoA [Chen 1991]; 0.052 mM for NADPH [Chen 1991]
Specific activity in Schistosoma mansoni: 0.0036 µmol/min/mg [Chen 1991]
Subunits in Schistosoma mansoni: monomer (1 * 66000, SDS-PAGE) [Chen 1991]
Molecular weight in Schistosoma mansoni: 66000 Da (gel filtration) [Chen 1991]
Storage in Schistosoma mansoni: -20°C, crude enzyme, 30 days, no loss in activity [Chen 1991]; -20°C, partially purified enzyme, 24-48 h, loss of most of activity [Chen 1991]
Natural substrates and products in Leishmania major: 3-hydroxy-3-methylglutaryl-CoA + NADPH -> (R)-mevalonate + CoA + NADP+ [Montalvetti 2000]
Cofactors in Leishmania major: NADPH [Montalvetti 2000]
KM in Leishmania major: 0.04 mM for (R,S)-3-hydroxy-3-methylglutaryl-CoA [Montalvetti 2000]; 0.081 mM for NADPH [Montalvetti 2000]
Specific activity in Leishmania major: 0.0335 µmol/min/mg [Montalvetti 2000]
Subunits in Leishmania major: tetramer (alpha4, 4 * 46000, SDS-PAGE) [Montalvetti 2000]
Molecular weight in Leishmania major: 46000 Da (alpha4, 4 * 46000, SDS-PAGE) [Montalvetti 2000]; 184000 Da (gel filtration) [Montalvetti 2000]
Cloning in Leishmania major: overexpression in Escherichia coli [Montalvetti 2000]
Natural substrates and products in Solanum x edinense: (S)-3-hydroxy-3-methylglutaryl-CoA + 2 NADPH + 2 H+ <=> (R)-mevalonate + CoA + 2 NADP+ [Kondo 2003]
Inhibitors (-) in Solanum x edinense: the hybrid is resistant to race 0 of Phytophtora infestans [Kondo 2003]
Localisation in Solanum x edinense: microsome [Kondo 2003]
Source tissue in Solanum x edinense: tuber [Kondo 2003]
Post-translational modification in Solanum x edinense: phosphoprotein (regulation of the plant enzyme by phosphorylation/dephosphorylation) [Kondo 2003]
pH optimum in Solanum x edinense: 7.5 (assay at) [Kondo 2003]
Temperature optimum in Solanum x edinense: 30 °C (assay at) [Kondo 2003]
Natural substrates and products in Euphorbia pekinensis: HMGR can accelerate the biosynthesis of carotenoids in the Escherichia coli transformant, it plays an influential role in isoprenoid biosynthesis [Cao 2009]
Localisation in Euphorbia pekinensis: membrane (contains two transmembrane domains) [Cao 2009]
Source tissue in Euphorbia pekinensis: leaf (weak expression) [Cao 2009]; root (strong expression) [Cao 2009]; stem (weak expression) [Cao 2009]
Cloning in Euphorbia pekinensis: expressed in Escherichia coli [Cao 2009]
Function in Jatropha curcas: metabolism (HMGR catalyzes the first committed step in mevalonic acid pathway for biosynthesis of isoprenoids) [Lin 2009]
Source tissue in Jatropha curcas: leaf [Lin 2009]
Subunits in Jatropha curcas: x * 62400, about, sequence calculation [Lin 2009]; JcHMGR has three domains: 1. the small, helical N-terminal N-domain, 2. the large, central L-domain harboring two HMG-CoA binding motifs EMPIGFLQIP and TTEGCLVA, and an NADP(H)-binding motif GTVGGGT, and 3. the small helical S-domain harboring an NADP(H)-binding motif characterized by the sequence DAMGMN [Lin 2009]
Molecular weight in Jatropha curcas: 62400 Da (x * 62400, about, sequence calculation) [Lin 2009]
pI in Jatropha curcas: 7.63 (sequence calculation) [Lin 2009]
Cloning in Jatropha curcas: gene hmgr, genomic DNA sequence and full-length cDNA, as well as JcHMGR amino acid sequence determination and analysis, phylogenetic analysis, expression in Escherichia coli strain Top 10F' [Lin 2009]
Natural substrates and products in Lactococcus lactis: (S)-3-hydroxy-3-methylglutaryl-CoA + 2 NADPH + 2 H+ -> (R)-mevalonate + CoA + 2 NADP+ [Song 2012]
Cofactors in Lactococcus lactis: NADPH [Song 2012]
Function in Lactococcus lactis: metabolism (3-hydroxy-3-methylglutaryl Co-A reductase is a rate-limiting enzyme in the eukaryotic mevalonate pathway) [Song 2012]
pH optimum in Lactococcus lactis: 7.5 (assay at) [Song 2012]
Temperature optimum in Lactococcus lactis: 30 °C (assay at) [Song 2012]
Cloning in Lactococcus lactis: overexpression of the recombinant His-tagged enzyme in Lactococcus lactis strain NZ9000, co-expression with sesquiterpene synthase gene, PMSTS from Persicaria minor incorporated into the pNZ8048 plasmid, with two base substitutions, 796A.G and 1077A.G, introduced into the PMSTS gene during amplification resulting in exchange K266E and a silent mutation [Song 2012]
Application in Lactococcus lactis: molecular biology (Lactococcus lactis is a potential heterologous host for the production of sesquiterpenes from a herbaceous Malaysian plant, Persicaria minor. A sesquiterpene synthase gene encoding beta-sesquiphellandrene synthase from Persicaria minor is successfully cloned and expressed in Lactococcus lactis. Overexpression of the Lactococcus lactis endogenous 3-hydroxy-3-methylglutaryl Co-A reductase, an established rate-limiting enzyme in the eukaryotic mevalonate pathway, increases the production level of beta-sesquiphellandrene by 1.25-1.60 fold) [Song 2012]
Natural substrates and products in [Candida] glabrata: (S)-3-hydroxy-3-methylglutaryl-CoA + 2 NADPH + 2 H+ -> (R)-mevalonate + CoA + 2 NADP+ [Andrade-Pavon 2019]
Inhibitors (-) in [Candida] glabrata: alpha-asarone (9.4% inhibition at 0.1 mM) [Andrade-Pavon 2019]; methyl (2-methoxy-5-nitro-4-propylphenoxy)acetate (96.8% inhibition at 0.1 mM) [Andrade-Pavon 2019]; methyl (4-ethyl-2-nitrophenoxy)acetate (84.9% inhibition at 0.1 mM) [Andrade-Pavon 2019]; simvastatin [Andrade-Pavon 2019]
IC50 in [Candida] glabrata: 0.02877 mM for methyl (4-ethyl-2-nitrophenoxy)acetate (at pH 8.0 and 37°C) [Andrade-Pavon 2019]; 0.04265 mM for methyl (2-methoxy-5-nitro-4-propylphenoxy)acetate (at pH 8.0 and 37°C) [Andrade-Pavon 2019]
Natural substrates and products in Catharanthus roseus: 3-hydroxy-3-methylglutaryl-CoA + NADPH -> mevalonate + CoA + NADP+ [Aquil 2009]
Activators (+) in Catharanthus roseus: leaf tissue of Artemisia annua transgenic lines possess significantly higher HMGR activity compared with wild-type controls, and this activity is associated exclusively with microsomal membranes and with higher artemisinin content (increase of up to 22.5% artemisin in content compared with wild-type control Artemisia annua plants) [Aquil 2009]
Source tissue in Catharanthus roseus: leaf [Aquil 2009]
Cloning in Catharanthus roseus: overexpression of the HMGR gene in transgenic Artemisia annua plants using Agrobacterium-mediated gene transfer technology [Aquil 2009]
Application in Catharanthus roseus: drug development (overexpression of HMGR appears promising for obtaining a constant high production of artemisinin, an effective drug against malaria for which no resistant strains of Plasmodium falciparum have been reported) [Aquil 2009]
Natural substrates and products in Cymbopogon winterianus: (R)-mevalonate + CoA + 2 NADP+ -> (S)-3-hydroxy-3-methylglutaryl-CoA + 2 NADPH + 2 H+ [Devi 2017]
Source tissue in Cymbopogon winterianus: leaf (low expression) [Devi 2017]; leaf sheath (highest expression) [Devi 2017]; root (high expression) [Devi 2017]
Natural substrates and products in Pogostemon cablin: (S)-3-hydroxy-3-methylglutaryl-CoA + 2 NADPH + 2 H+ -> (R)-mevalonate + CoA + 2 NADP+ [Zhang 2019]
Function in Pogostemon cablin: malfunction (the enzyme is important in the biosynthesis of terpenoids such as patchouli alcohol) [Zhang 2019]
Subunits in Pogostemon cablin: x * 38000, SDS-PAGE [Zhang 2019]
Cloning in Pogostemon cablin: expressed in Escherichia coli Rosetta (DE3) cells [Zhang 2019]
Purification in Pogostemon cablin: Ni-NTA column chromatography [Zhang 2019]
Source tissue in Eucommia ulmoides: leaf (strong expression) [Jiang 2006]; root (poor expression) [Jiang 2006]; stem (strong expression) [Jiang 2006]
Cloning in Eucommia ulmoides: functional complementation of EuHMGR in HMGR-deficient mutant yeast JRY2394 demonstrates that EuHMGR mediates the mevalonate biosynthesis in yeast [Jiang 2006]
Natural substrates and products in Ganoderma lucidum: hydroxymethylglutaryl-CoA + NADPH + H+ -> mevalonate + NADP+ + CoA [Shang 2008]
Cofactors in Ganoderma lucidum: NADPH (dependent on) [Shang 2008]
Localisation in Ganoderma lucidum: membrane [Shang 2008]
Cloning in Ganoderma lucidum: DNA and amino aid sequence determination and analysis, cloning in Escherichia coli and functional complementation of a HMGR-deficient mutant yeast strain using the yeast-Escherichia coli coli shuttle vector pYF1845 [Shang 2008]
Natural substrates and products in Staphylococcus aureus: 3-hydroxy-3-methylglutaryl-CoA + NADPH <=> (R)-mevalonate + CoA + NADP+ [Wilding 2000]
Cofactors in Staphylococcus aureus: NADH [Wilding 2000]; NADPH [Wilding 2000]
Inhibitors (-) in Staphylococcus aureus: fluvastatin (competitive inhibitor) [Wilding 2000]
Cloning in Staphylococcus aureus: expression in Escherichia coli [Wilding 2000]
Source tissue in Cricetulus griseus: CHO-7 cell [Lee 2006b]
Variants in Cricetulus griseus: A333P (mutation disrupts Insig binding and abolishes sterol-accelerated degradation. The pivotal event for sterol-induced degradation of the choletsreol biosynthetic enzyme HMG-CoA reductase is binding of its membrane domain to Insig proteins in the endoplasmic reticulum. Insig are carriers for gp78, an E3 ubiquitin ligase that marks reductase for proteasomal degradation) [Lee 2006b]; G87R (mutation disrupts Insig binding and abolishes sterol-accelerated degradation. The pivotal event for sterol-induced degradation of the choletsreol biosynthetic enzyme HMG-CoA reductase is binding of its membrane domain to Insig proteins in the endoplasmic reticulum. Insig are carriers for gp78, an E3 ubiquitin ligase that marks reductase for proteasomal degradation) [Lee 2006b]; S60N (mutation disrupts Insig binding and abolishes sterol-accelerated degradation. The pivotal event for sterol-induced degradation of the choletsreol biosynthetic enzyme HMG-CoA reductase is binding of its membrane domain to Insig proteins in the endoplasmic reticulum. Insig are carriers for gp78, an E3 ubiquitin ligase that marks reductase for proteasomal degradation) [Lee 2006b]
Natural substrates and products in Cricetinae: 3-hydroxy-3-methylglutaryl-CoA + NADPH -> (R)-mevalonate + CoA + NADP+ [Preiss 1979]
Cofactors in Cricetinae: NADPH [Preiss 1979]
Localisation in Cricetinae: mitochondrion [Preiss 1979]
Source tissue in Cricetinae: adrenal gland [Preiss 1979]
Natural substrates and products in Aspergillus amstelodami: D-3-hydroxy-3-methylglutaryl-CoA + NADPH -> mevalonate + CoA + NADP+ [Vaupotic 2008]
Metals and ions in Aspergillus amstelodami: NaCl (specific HMGR activity is responsive to changes in NaCl concentrations. Minimal activity under optimal conditions and an increase in HMGR activities and protein levels under hyposaline and hypersaline conditions. HMGR activity is crucial for halotolerance as well as for the changes in protein prenylation in response to changing salinity) [Vaupotic 2008]
Natural substrates and products in Aureobasidium pullulans: D-3-hydroxy-3-methylglutaryl-CoA + NADPH -> mevalonate + CoA + NADP+ [Vaupotic 2008]
Metals and ions in Aureobasidium pullulans: NaCl (specific HMGR activity is responsive to changes in NaCl concentrations. Minimal activity under optimal conditions and an increase in HMGR activities and protein levels under hyposaline and hypersaline conditions. HMGR activity is crucial for halotolerance as well as for the changes in protein prenylation in response to changing salinity) [Vaupotic 2008]
Natural substrates and products in Debaryomyces hansenii: D-3-hydroxy-3-methylglutaryl-CoA + NADPH -> mevalonate + CoA + NADP+ [Vaupotic 2008]
Metals and ions in Debaryomyces hansenii: NaCl (specific HMGR activity is responsive to changes in NaCl concentrations. Minimal activity under optimal conditions and an increase in HMGR activities and protein levels under hyposaline and hypersaline conditions. HMGR activity is crucial for halotolerance as well as for the changes in protein prenylation in response to changing salinity) [Vaupotic 2008]
Natural substrates and products in Neophaeotheca triangularis: D-3-hydroxy-3-methylglutaryl-CoA + NADPH -> mevalonate + CoA + NADP+ [Vaupotic 2008]
Metals and ions in Neophaeotheca triangularis: NaCl (specific HMGR activity is responsive to changes in NaCl concentrations. Minimal activity under optimal conditions and an increase in HMGR activities and protein levels under hyposaline and hypersaline conditions. HMGR activity is crucial for halotolerance as well as for the changes in protein prenylation in response to changing salinity) [Vaupotic 2008]
Natural substrates and products in Trimmatostroma salinum: D-3-hydroxy-3-methylglutaryl-CoA + NADPH -> mevalonate + CoA + NADP+ [Vaupotic 2008]
Metals and ions in Trimmatostroma salinum: NaCl (specific HMGR activity is responsive to changes in NaCl concentrations. Minimal activity under optimal conditions and an increase in HMGR activities and protein levels under hyposaline and hypersaline conditions. HMGR activity is crucial for halotolerance as well as for the changes in protein prenylation in response to changing salinity) [Vaupotic 2008]

Enzyme: EC 1.1.1.34: hydroxymethylglutaryl-CoA reductase (NADPH).
Protein in Fusarium oxysporum: studied in [Madhosingh 1977, Madhosingh 1978]
Protein in Centella asiatica: HMGR (W6APW1) [Kalita 2015]
Names used in Centella asiatica: 3-hydroxy-3-methylglutaryl coenzyme A reductase [Kalita 2015]; HMGR [Kalita 2015]
Protein in Populus trichocarpa: POPTR_001G457000 (B9GJZ3) [Wei 2019]
Names used in Populus trichocarpa: 3-hydroxy-3-methylglutaryl-CoA reductase [Wei 2019]; HMGR [Wei 2019]
Protein in Pseudomonas mevalonii: studied in [Friesen 1997]; class II enzyme [Tabernero 2003]
Names used in Pseudomonas mevalonii: 3-hydroxy-3-methylglutaryl CoA reductase [Tabernero 2003]
Protein in Fritillaria cirrhosa: studied in [Zhao 2018]
Names used in Fritillaria cirrhosa: 3-hydroxy-3-methylglutaryl-coenzyme A reductase [Zhao 2018]; HMG-CoA reductase [Zhao 2018]; HMGR [Zhao 2018]
Protein in Streptomyces sp.: CL190 [Takahashi 1999]
Protein in Mesocricetus auratus: Syrian hamster [Sung 2004]; studied in [Sashidhara 2011]
Names used in Mesocricetus auratus: 3-hydroxy-3-methylglutaryl CoA reductase [Sung 2004]; HMG-CoA reductase [Sung 2004, Sashidhara 2011]; 3-hydroxy-3-methylglutaryl co-enzyme A reductase [Sashidhara 2011]; HMGR [Sashidhara 2011]
Protein in Schistosoma mansoni: studied in [Chen 1991]
Protein in Leishmania major: studied in [Montalvetti 2000]
Protein in Solanum x edinense: cv. Rishiri, interspecific hybrid [Kondo 2003]
Names used in Solanum x edinense: 3-hydroxy-3-methylglutaryl-CoA reductase [Kondo 2003]; HMGR [Kondo 2003]
Protein in Euphorbia pekinensis: hmgr (A0N0D3) [Cao 2009]
Names used in Euphorbia pekinensis: HMG-CoA reductase [Cao 2009]; HMGR [Cao 2009]; hydroxy-3-methylglutoryl-Coenzyme A reductase [Cao 2009]
Protein in Jatropha curcas: collected from Panzhihua, Sichuan province, China, gene hmgr [Lin 2009]
Names used in Jatropha curcas: 3-hydroxy-3-methylglutaryl coenzyme A reductase [Lin 2009]; HMGR [Lin 2009]
Protein in Lactococcus lactis: studied in [Song 2012]
Names used in Lactococcus lactis: 3-hydroxy-3-methylglutaryl coenzyme A reductase [Song 2012]; HMGR [Song 2012]
Protein in [Candida] glabrata: studied in [Andrade-Pavon 2019]
Names used in [Candida] glabrata: 3-hydroxy-3-methylglutaryl-CoA reductase [Andrade-Pavon 2019]; HMGR [Andrade-Pavon 2019]
Protein in Catharanthus roseus: studied in [Aquil 2009]
Names used in Catharanthus roseus: HMG-CoA reductase [Aquil 2009]; HMGR [Aquil 2009]
Protein in Cymbopogon winterianus: A0A0A7HSZ2 (citronella) [Devi 2017]
Names used in Cymbopogon winterianus: 3-hydroxy-3-methylglutaryl-CoA reductase [Devi 2017]; HMG-CoA reductase [Devi 2017]; HMGR [Devi 2017]
Protein in Pogostemon cablin: A0A5J6DKK9 (patchouli) [Zhang 2019]
Names used in Pogostemon cablin: 3-hydroxy-3-methylglutaryl coenzyme A reductase [Zhang 2019]; HMGCR1 [Zhang 2019]
Protein in Eucommia ulmoides: HMGR (Q5RZ62) (Oliver) [Jiang 2006]
Names used in Eucommia ulmoides: 3-hydroxy-3-methylglutaryl coenzyme A reductase [Jiang 2006]; EuHMGR [Jiang 2006]
Protein in Ganoderma lucidum: B2KX91 (a triterpene-producing fungus, strain HG) [Shang 2008]
Names used in Ganoderma lucidum: 3-hydroxy-3-methylglutaryl-coenzyme A reductase [Shang 2008]; HMGR [Shang 2008]
Protein in Staphylococcus aureus: studied in [Wilding 2000]
Protein in Cricetulus griseus: HMGCR (P00347) [Lee 2006b]
Names used in Cricetulus griseus: HMG-CoA reductase [Lee 2006b]
Protein in Cricetinae: studied in [Preiss 1979]
Protein in Aspergillus amstelodami: MZKI A561 [Vaupotic 2008]
Names used in Aspergillus amstelodami: HMG-CoA reductase [Vaupotic 2008]; HMGR [Vaupotic 2008]
Protein in Aureobasidium pullulans: MZKI B802 [Vaupotic 2008]
Names used in Aureobasidium pullulans: HMG-CoA reductase [Vaupotic 2008]; HMGR [Vaupotic 2008]
Protein in Debaryomyces hansenii: CBS 767 [Vaupotic 2008]
Names used in Debaryomyces hansenii: HMG-CoA reductase [Vaupotic 2008]; HMGR [Vaupotic 2008]
Protein in Neophaeotheca triangularis: MZKI B741 [Vaupotic 2008]
Names used in Neophaeotheca triangularis: HMG-CoA reductase [Vaupotic 2008]; HMGR [Vaupotic 2008]
Protein in Trimmatostroma salinum: MZKI B734 [Vaupotic 2008]
Names used in Trimmatostroma salinum: HMG-CoA reductase [Vaupotic 2008]; HMGR [Vaupotic 2008]

References:
[Madhosingh 1977] Madhosingh, C.; Orr, W. Hydroxymethylglutaryl coenzyme A reductase in Fusarium oxysporum (1977), Agric. Biol. Chem., 41, 1519-1521.
[Madhosingh 1978] Madhosingh, C.; Orr, W. Hydroxymethylglutaryl coenzyme A reductase purification and properties of the enzyme from Fusarium oxysporum (1978), Biochim. Biophys. Acta, 523, 283-296.
[Preiss 1979] Preiss, B.; Lehoux, J.G. Hydroxymethylglutaryl coenzyme A reductase activity in hamster adrenal mitochondria purified on a sucrose gradient (1979), Biochem. Biophys. Res. Commun., 88, 1140-1146.
[Chen 1991] Chen, G.Z.; Foster, L.; Bennet, J.L. Purification and characterization of 3-hydroxymethylglutaryl-coenzyme A reductase of Schistosoma mansoni: Regulation of parasite enzyme activity differs from mammalien host (1991), Exp. Parasitol., 73, 82-92.
[Friesen 1997] Friesen, J.A.; Rodwell, V.W. Identification of elements critical for phosphorylation of 3-hydroxy-3-methylglutaryl coenzyme A reductase by adenosine monophosphate-activated protein kinase: Protein engineering of the naturally nonephosphorylatable 3-hydroxy-3-methylglutaryl coenzyme A reductase from Pseudomonas mevalonii (1997), Biochemistry, 36, 1157-1162.
[Takahashi 1999] Takahashi, S.; Kuzuyama, T.; Seto, H. Purification, characterization, and cloning of a eubacterial 3-hydroxy-3-methylglutaryl coenzyme A reductase, a key enzyme involved in biosynthesis of terpenoids (1999), J. Bacteriol., 181, 1256-1263.
[Montalvetti 2000] Montalvetti, A.; Pena-Diaz, J.; Hurtado, R.; Ruiz-Perez, L.M.; Gonzales-Pacanowska, D. Characterization and regulation of Leishmania major 3-hydroxy-3-methylglutaryl-CoA reductase (2000), Biochem. J., 349, 27-34.
[Wilding 2000] Wilding, E.I.; Kim, D.Y.; Bryant, A.P.; Gwynn, N.M.; Lunsford, R.D.; McDavitt, D.; Myers, Jr., J.E.; Rosenberg, M.; Sylvester, D.; Stauffacher, C.V.; Rodwell, V.W. Essentiality, expression, and characterization of the class II 3-hydroxy-3-methylglutaryl coenzyme A reductase of Staphylococcus aureus (2000), J. Bacteriol., 182, 5147-5152.
[Kondo 2003] Kondo, K.; Uritani, I.; Oba, K. Induction mechanism of 3-hydroxy-3-methylglutaryl-CoA reductase in potato tuber and sweet potato root tissues (2003), Biosci. Biotechnol. Biochem., 67, 1007-1017.
[Sung 2004] Sung, J.H.; Choi, S.J.; Lee, S.W.; Park, K.H.; Moon, T.W. Isoflavones found in korean soybean paste as 3-hydroxy-3-methylglutaryl coenzyme A reductase inhibitors (2004), Biosci. Biotechnol. Biochem., 68, 1051-1058.
[Tabernero 2003] Tabernero, L.; Rodwell, V.W.; Stauffacher, C.V. Crystal structure of a statin bound to a class II hydroxymethylglutaryl-CoA reductase (2003), J. Biol. Chem., 278, 19933-19938.
[Jiang 2006] Jiang, J.; Kai, G.; Cao, X.; Chen, F.; He, D.; Liu, Q. Molecular cloning of a HMG-CoA reductase gene from Eucommia ulmoides Oliver (2006), Biosci. Rep., 26, 171-181.
[Lee 2006b] Lee, P.C.; Nguyen, A.D.; Debose-Boyd, R.A. Mutations within membrane domain of HMG CoA reductase confer resistance to sterol-accelerated degradation (2006), J. Lipid Res., 48, 318-327.
[Shang 2008] Shang, C.H.; Zhu, F.; Li, N.; Ou-Yang, X.; Shi, L.; Zhao, M.W.; Li, Y.X. Cloning and characterization of a gene encoding HMG-CoA reductase from Ganoderma lucidum and its functional identification in yeast (2008), Biosci. Biotechnol. Biochem., 72, 1333-1339.
[Cao 2009] Cao, X.; Zong, Z.; Ju, X.; Sun, Y.; Dai, C.; Liu, Q.; Jiang, J. Molecular cloning, characterization and function analysis of the gene encoding HMG-CoA reductase from Euphorbia pekinensis Rupr. (2009), Mol. Biol. Rep., 37, 1559-1566.
[Aquil 2009] Aquil, S.; Husaini, A.M.; Abdin, M.Z.; Rather, G.M. Overexpression of the HMG-CoA reductase gene leads to enhanced artemisinin biosynthesis in transgenic Artemisia annua plants (2009), Planta Med., 75, 1453-1458.
[Vaupotic 2008] Vaupotic, T.; Veranic, P.; Petrovic, U.; Gunde-Cimerman, N.; Plemenitas, A. HMG-CoA reductase is regulated by environmental salinity and its activity is essential for halotolerance in halophilic fungi (2008), Stud. Mycol., 61, 61-66.
[Lin 2009] Lin, J.; Jin, Y.; Zhou, M.; Zhou, X.; Wang, J. Molecular cloning, characterization and functional analysis of a 3-hydroxy-3-methylglutaryl coenzyme A reductase gene from Jatropha curcas (2009), Afr. J. Biotechnol., 8, 3455-3462.
[Sashidhara 2011] Sashidhara, K.V.; Singh, S.P.; Srivastava, A.; Puri, A.; Chhonker, Y.S.; Bhatta, R.S.; Shah, P.; Siddiqi, M.I. Discovery of a new class of HMG-CoA reductase inhibitor from Polyalthia longifolia as potential lipid lowering agent (2011), Eur. J. Med. Chem., 46, 5206-5211.
[Song 2012] Song, A.A.; Abdullah, J.O.; Abdullah, M.P.; Shafee, N.; Othman, R.; Tan, E.F.; Noor, N.M.; Raha, A.R. Overexpressing 3-hydroxy-3-methylglutaryl coenzyme A reductase (HMGR) in the lactococcal mevalonate pathway for heterologous plant sesquiterpene production (2012), PLoS ONE, 7, e52444.
[Kalita 2015] Kalita, R.; Patar, L.; Shasany, A.K.; Modi, M.K.; Sen, P. Molecular cloning, characterization and expression analysis of 3-hydroxy-3-methylglutaryl coenzyme A reductase gene from Centella asiatica L. (2015), Mol. Biol. Rep., 42, 1431-1439.
[Devi 2017] Devi, K.; Patar, L.; Modi, M.K.; Sen, P. An insight into structure, function, and expression analysis of 3-hydroxy-3-methylglutaryl-CoA reductase of Cymbopogon winterianus (2017), Bioinform. Biol. Insights, 11, 1177932217701735.
[Zhao 2018] Zhao, Q.; Li, R.; Chen, X.; Yang, Q.; Li, J. Cloning and characterization of the gene encoding 3-hydroxy-3-methylglutaryl-coenzyme A (HMG-CoA) reductase from Fritillaria cirrhosa D. Don (2018), Braz. Arch. Biol. Technol., 61, e181170788.
[Wei 2019] Wei, H.; Xu, C.; Movahedi, A.; Sun, W.; Li, D.; Zhuge, Q. Characterization and function of 3-hydroxy-3-methylglutaryl-CoA reductase in Populus trichocarpa overexpression of PtHMGR enhances terpenoids in transgenic poplar (2019), Front. Plant Sci., 10, 1476 .
[Andrade-Pavon 2019] Andrade-Pavon, D.; Ortiz-Alvarez, J.; Sanchez-Sandoval, E.; Tamariz, J.; Hernandez-Rodriguez, C.; Ibarra, J.A.; Villa-Tanaca, L. Inhibition of recombinant enzyme 3-hydroxy-3-methylglutaryl-CoA reductase from Candida glabrata by alpha-asarone-based synthetic compounds as antifungal agents (2019), J. Biotechnol., 292, 64-67 .
[Zhang 2019] Zhang, G.; Wu, Y.; Haq Muhammad, Z.U.; Yang, Y.; Yu, J.; Zhang, J.; Yang, D. cDNA cloning, prokaryotic expression and functional analysis of 3-hydroxy-3-methylglutaryl coenzyme A reductase (HMGCR) in Pogostemon cablin (2019), Protein Expr. Purif., 163, 105454 .